A logical model

- RASGRP1: level 1 if S_1 = 1 and S_117 = 1; otherwise 0
   inputs: DAG (activates), PKCth (activates)
   DAG in conjunction with PKCth positively regulate RASGRP1 [1, 2, 3, 4]
- PPP2R4_PP2A: level 1 if S_9 = 1; otherwise 0
   inputs: CTLA4 (activates)
   CTLA4 positively regulates ppp2r4_pp2a [1, 2, 3].
- vpr: level 1 if S_98 = 1; otherwise 0
   inputs: PKA (activates)
   PKA positively regulates vpr [1, 2].
- Ca2: level 1 if S_46 = 1; otherwise 0
   inputs: IP3 (activates)
   IP3 positively regulates Ca2+ [1, 2].
- MAP3K7_TAK1: level 1 if S_117 = 1 or S_117 = 1 or S_5 = 1 or S_112 = 1; otherwise 0
   inputs: gp41 (activates), MAP4K1_Hpk1 (activates), PKCth (activates)
   PKCth positively regulates MAP3K7_TAK1 [1, 2, 3]. MAP4K1_Hpk1 positively regulates MAP3K7_TAK1 [1, 4]. Gp41 positively regulates MAP3K7_TAK1 [1, 5].
- LAT: level 1 if S_127 = 1 and S_11 = 1 or S_3 = 1; otherwise 0
   inputs: gp120 (activates), ZAP70 (activates), LCK (activates)
   ZAP70 activates LAT [1, 2]. Gp120 in conjunction with LCK positively regulate LAT [1, 3, 4].
- RAP: level 1 if S_31 = 1; otherwise 0
   inputs: RASGRP2 (activates)
   RASGRP2 positively regulates RAP [1, 2].
- MAP3K1_Mekk1: level 1 if S_112 = 1 or S_106 = 1 or S_72 = 1; otherwise 0
   inputs: CDC42 (activates), RAC (activates), MAP4K1_Hpk1 (activates)
   CDC42 positively regulates MAP3K1_Mekk1 [1, 2, 3]. MAP4K1_Hpk1 positively regulates MAP3K1_Mekk1 [1, 4]. REC positively regulates MAP3K1_Mekk1 [1, 5, 6, 7].
- PIP3: level 1 if S_68 = 1 and S_138 = 1; otherwise 0
   inputs: PI3K (activates), PIP2 (activates)
   PI3K in conjunction with PIP2 positively regulate PIP3 [1, 2, 3].
- PTPN11_SHP2: level 1 if S_9 = 1 or S_60 = 1 or S_67 = 1; otherwise 0
   inputs: CTLA4 (activates), GAB2 (activates), PDCD1_PD1 (activates)
   GAB2 positively regulates PTPN11_SHP2 [1, 2]. PDCD1_PD1 positively regulates PTPN11_SHP2 [1, 3, 4, 5]. CTLA4 positively regulates PTPN11_SHP2 [1, 6, 7, 8].
- nucleocapsid: level 1 if S_26 = 1; otherwise 0
   inputs: DLGH1 (activates)
   DLGH1 positively regulates nucleocapsid [1, 2, 3, 4].
- AKT: level 1 if S_24 = 1 or S_10 = 1; otherwise 0
   inputs: PDPK1 (activates), PPP2R4_PP2A (inhibits), vpr (inhibits), PIP3 (activates)
   PIP3 activates AKT [1, 4, 5]. PDPK1 activates AKT [1, 4, 5, 6, 7]. PPP2R4_PP2A inhibits AKT [1, 2, 3]. Vpr inhibits AKT [1, 8, 9].
- tat: level 1 if S_110 = 1 or S_117 = 1 or S_39 = 1 or S_7 = 1; otherwise 0
   inputs: NFAT (inhibits), IKB (activates), PRKCZ (activates), nef (activates), PKCth (activates)
   Nef activates tat [1, 2]. IKB activates tat [1, 3]. PRKCZ activates tat [1, 5, 6, 7]. PKCth activates tat [1, 5, 6, 7]. NFAT inhibits tat [1, 4].
- RASGRP2: level 1 if S_1 = 1 and S_58 = 1 or S_18 = 1 and S_1 = 1; otherwise 0
   inputs: DAG (activates), Ca2 (activates), PKCB_D (activates)
   Ca2+ in conjunction with DAG positively regulate RASGRP2 [1, 2]. PKCB_D in conjunction with DAG positively regulate RASGRP2 [1, 3, 4, 5].
- SOS: level 1 if S_88 = 1 or S_15 = 1; otherwise 0
   inputs: GRB2 (activates), RASGRP1 (activates)
   RASGRP1 positively regulates SOS [1, 2]. GRB2 positively regulates SOS [1, 3].
- CYC1: level 1 if not (S_45 = 1); otherwise 0
   inputs: GSK3 (inhibits)
   Gs3k inhibits cyc1 [1, 2]
- in: level 1 if not (S_101 = 1); otherwise 0
   inputs: CDKN1A_p21 (inhibits)
   CDKN1A negatively regulates in [1, 2].
- MAP2K1_2_MEK1_2: level 1 if S_65 = 1; otherwise 0
   inputs: RAF (activates)
   RAF activates MAP2K1_2_MEK1_2 [1, 2]
- LCP2_SLP76: level 1 if S_3 = 1 and S_66 = 1 or S_127 = 1 and S_11 = 1; otherwise 0
   inputs: GAB2 (inhibits), gp120 (activates), ZAP70 (activates), GRAP2_GADS (activates), LCK (activates)
   ZAP70 in conjunction with GRAP2_GADS positively regulate, while GAB2 negatively regulates LCP2_SLP76 [1, 2, 3, 4]. Gp120 in conjunction with LCK positively regulate LCP2_SLP76 [1, 5].
- ABL: level 1 if S_11 = 1 or S_124 = 1; otherwise 0
   inputs: FYN (activates), LCK (activates)
   Fyn positively regulates ABL. LCK positively regulates ABL.
- CD28: level 1 if not (S_17 = 1 or S_7 = 1 or S_5 = 1); otherwise 0
   inputs: gp41 (inhibits), vpr (inhibits), nef (inhibits)
   Gp41 inhibits CD28 [1, 2]. Nef inhibits CD28 [1, 3]. Vpr inhibits CD28 [1, 4].
- PRKCZ: level 1 if S_24 = 1 or S_79 = 1; otherwise 0
   inputs: gp41 (inhibits), PIP3 (activates), gp160 (activates)
   PIP3 positively regulates PRKCZ [1, 2]. Gp160 positively regulates PRKCZ [1, 3]. Gp41 inhibits PRKCZ [1, 4].
- MAP3K1_Mlk3: level 1 if S_106 = 1 or S_112 = 1 or S_72 = 1; otherwise 0
   inputs: CDC42 (activates), RAC (activates), MAP4K1_Hpk1 (activates)
   MAP4K1_Hpk1 positively regulates MAP3K1_Mlk3 [1, 2]. Cdc42 positively regulates MAP3K1_Mlk3 [1, 3]. RAC activates MAP3K1_Mlk3 [1, 4].
- DNA: level 1 if S_123 = 1 or S_83 = 1 or S_17 = 1 and S_83 = 1 or S_115 = 1 and S_123 = 1 or S_62 = 1 and S_123 = 1 or S_61 = 1; otherwise 0
   inputs: NFAT (activates), FOXO3 (activates), NFKB (activates), API (activates), vpr (activates), STAT (activates)
   NFAT in conjunction with either API or FOXO3 positively regulate DNA [1, 2, 3]. NFKB positively regulates DNA [1, 4]. NFAT also independently positively regulates DNA [1, 5]. STAT positively regulates DNA [1, 6, 7]. Vpr in conjunction with NFKB positively regulate DNA [1, 8].
- NCF1: level 1 if S_58 = 1; otherwise 0
   inputs: PKCB_D (activates)
   PKCB_D activates NCF1 [1, 2].
- MAP2K7_MKK7: level 1 if S_20 = 1; otherwise 0
   inputs: MAP3K7_TAK1 (activates)
   MAP3K7_TAK1 positively regulates MAP2K7_MKK7 [1, 2, 3, 4].
- p6: level 1 if S_91 = 1; otherwise 0
   inputs: MAPK1_3_Erk (activates)
   MAPK1_3_Erk positively regulates p6 [1, 2].
- GSK3: level 1 if not (S_28 = 1); otherwise 0
   inputs: AKT (inhibits)
   AKT inhibits gsk3 [1, 2, 3].
- IP3: level 1 if S_7 = 1 or S_6 = 1 and S_138 = 1 or S_133 = 1 and S_138 = 1; otherwise 0
   inputs: PIP2 (activates), PLCB (activates), nef (activates), PLCy1 (activates)
   PIP2 in conjunction with PLCy1 positively regulates IP3 [1, 2, 3]. PIP2 in conjunction with PLCB positively regulates IP3 [1, 4, 5]. Nef activates IP3 [1, 6].
- Gby: level 1 if S_119 = 1; otherwise 0
   inputs: GaiGby (activates)
   GaiGby positively regulates Gby [1, 2, 3].
- MAP2K4_Mkk4: level 1 if S_23 = 1 or S_40 = 1 or S_20 = 1; otherwise 0
   inputs: MAP3K1_Mlk3 (activates), MAP3K1_Mekk1 (activates), MAP3K7_TAK1 (activates)
   MAP3K1_Mekk1 positively regulates MAP2K4_Mkk4 [1, 2]. MAP3K1_Mlk3 positively regulates MAP2K4_Mkk4 [1, 3]. MAP3K7_TAK1 positively regulates MAP2K4_Mkk4 [1, 4, 5, 6].
- Ccblp: level 1 if S_124 = 1; otherwise 0
   inputs: FYN (activates)
   FYN positively regulates Ccblp [1, 2, 3, 4, 5].
- VAV1: level 1 if S_3 = 1 and S_86 = 1 or S_54 = 1 and S_21 = 1 or S_7 = 1 or S_38 = 1; otherwise 0
   inputs: SH3BP2 (activates), ITK (activates), ZAP70 (activates), CD28 (activates), nef (activates), LAT (activates)
   nef positively regulates VAV1 [1, 7]. CD28 positively regulates VAV1 [1, 2]. ZAP70 in conjunction with SH3BP2 positively regulate VAV1 [1, 3, 4, 5]. ITK in conjunction with LAT positively regulate VAV1 [1, 6].
- SHC: level 1 if S_55 = 1 or S_30 = 1 or S_63 = 1; otherwise 0
   inputs: tat (activates), Src (activates), TCR (activates)
   TCR activates SHC [1, 2]. Src activates SHC [1, 3]. Tat activates SHC [1, 4, 5].
- ROCK: level 1 if S_128 = 1; otherwise 0
   inputs: RHOA (activates)
   RHOA positively regulates ROCK [1, 2, 3].
- ITK: level 1 if S_38 = 1 and S_11 = 1 or S_24 = 1 and S_3 = 1 and S_36 = 1; otherwise 0
   inputs: ZAP70 (activates), CD28 (activates), PIP3 (activates), LCK (activates), LCP2_SLP76 (activates)
   LCP2_SLP76 in conjunction with PIP3 and ZAP70 positively regulate ITK [1, 2, 3]. CD28 in conjunction with LCK positively regulate ITK [1, 4, 5, 6].
- TCR: level 1 if S_27 = 1 or S_124 = 1 and S_11 = 1 or S_111 = 1; otherwise 0
   inputs: antigen (activates), CBL (inhibits), PTPN6_SHP1 (inhibits), nucleocapsid (activates), FYN (activates), gp41 (inhibits), capsid (inhibits), LCK (activates)
   antigen positively regulates TCR [1, 2]. LCK in conjunction with FYN positively regulate TCR [1, 3, 4, 5]. Nucleocapsid positively regualtes TCR [1, 8]. CBL negatively regulates TCR [1, 2]. PTPN6_SHP2 negatively regulates TCR [1, 6]. Gp41 negatively regualtes TCR [1, 7]. Capsid negatively regulates TCR [1, 9].
- RAS: level 1 if S_15 = 1 or S_32 = 1 and S_88 = 1 and S_21 = 1 or S_51 = 1 and S_88 = 1 and S_32 = 1; otherwise 0
   inputs: GRB2 (activates), RASGRP1 (activates), RASA (inhibits), SOS (activates), LAT (activates), SHC (activates)
   RASGRP1 activates RAS [1, 2, 3]. GRB2 in conjunction with SOS and LAT activates RAS [1, 4, 5]. SHC in conjunction with GRB2 and SOS positively regulate RAS [1, 7, 8]. RASA inhibits RAS [1, 6].
- MAP3K14_NIK: level 1 if S_30 = 1 or S_59 = 1; otherwise 0
   inputs: tat (activates), MAP3K8_COT (activates)
   MAP3K8_COT activates MAP3K14_NIK [1, 2, 3]. Tat activates MAP3K14_NIK [1, 4].
- PKCB_D: level 1 if S_50 = 1 and S_1 = 1 and S_10 = 1 or S_79 = 1 or S_69 = 1 and S_1 = 1 and S_10 = 1; otherwise 0
   inputs: VAV1 (activates), DAG (activates), PDPK1 (activates), gp41 (inhibits), VAV3 (activates), gp160 (activates)
   DAG in conjunction with PDPK1 and either VAV1 or VAV3 positively regulate PKCB_D [1, 2, 3]. Gp160 positively regulates PKCB_D [1, 4]. Gp41 inhibits PKCB_D [1, 5].
- MAP3K8_COT: level 1 if S_28 = 1; otherwise 0
   inputs: AKT (activates)
   AKT activates MAP3K8_COT [1, 2].
- STAT: level 1 if S_107 = 1 or S_30 = 1; otherwise 0
   inputs: tat (activates), JAK3 (activates)
   JAK3 positively regulates STAT[1, 2, 3]. Tat positively regulates STAT [1, 4, 5, 6].
- API: level 1 if S_12 = 1 and S_137 = 1; otherwise 0
   inputs: JUN (activates), FOS (activates), MAP4K1_Hpk1 (inhibits)
   FOS in conjunction with JUN positively regulate API [1, 2]. MAP4K1_Hpk1 inhibits API [1, 3].
- Src: level 1 if S_89 = 1 or S_97 = 1; otherwise 0
   inputs: Gai (activates), vif (inhibits), nef (inhibits), PTK2B_Pyk2 (activates)
   PTK2B_Pyk2 activates Src [1, 2]. Gai activates Src [1, 3, 4, 5]. Nef inhibits Src [1, 6, 7, 8]. Vif inhibits Src [1, 9].
- Cam: level 1 if S_18 = 1; otherwise 0
   inputs: Ca2 (activates)
   Ca2+ positively regulates Cam [1, 2].
- RAF: level 1 if S_56 = 1 or S_127 = 1 and S_11 = 1 and S_105 = 1 or S_7 = 1; otherwise 0
   inputs: gp120 (activates), RAS (activates), LCK (activates), CD4 (activates), nef (activates)
   RAS activates RAF [1, 2, 3]. CD4 in conjunction with gp120 and LCK positively regulate RAF [1, 4]. Nef activates RAF [1, 5]
- GRAP2_GADS: level 1 if S_38 = 1 or S_21 = 1; otherwise 0
   inputs: CD28 (activates), LAT (activates)
   LAT activates GRAP2_GADS [1, 2, 3]. CD28 actvates GRAP2_GADS [1, 4].
- GAB2: level 1 if S_88 = 1 and S_3 = 1 and S_21 = 1 or S_66 = 1 and S_3 = 1 and S_21 = 1; otherwise 0
   inputs: GRB2 (activates), ZAP70 (activates), GRAP2_GADS (activates), LAT (activates)
   ZAP70 and LAT in conjunction with either GRAP2_GADS or GRB2 positively regulates GAB2 [1, 2, 3].
- PI3K: level 1 if S_38 = 1 and not (S_116 = 1 or S_25 = 1) or S_120 = 1 or S_79 = 1 and S_11 = 1 and S_105 = 1 or S_47 = 1 or S_7 = 1 and S_3 = 1 and S_63 = 1 or S_11 = 1 and not (S_103 = 1 or S_73 = 1) or S_63 = 1 and not (S_103 = 1 or S_73 = 1) or S_21 = 1 or S_30 = 1; otherwise 0
   inputs: CBL (inhibits), ZAP70 (activates), Src (activates), PTPN11_SHP2 (inhibits), LCK (activates), nef (activates), LAT (activates), Gby (activates), tat (activates), CBLB (inhibits), ICOS (activates), PTPN6_SHP1 (inhibits), CD28 (activates), CD4 (activates), gp160 (activates)
   ICOS positively regulates Pi3K [1, 2, 3]. LAT positively regulates PI3K [1, 3, 4]. Gby positively regulates PI3K [1, 15]. Tat positively regulates PI3K [1, 20]. LCK positively regulates PI3K while either CBLB or PTPN6_SHP1 negatively regulate PI3K [1, 5, 6, 7]. CD28 positively regulates PI3K while either CBL or PTPN11_SHP2 negatively regulate PI3K [1, 8, 9, 10, 11, 12]. Src positively regulates PI3K while either CBLB or PTPN6_SHP1 negatively regulate PI3K [1, 5, 6, 7, 13, 14]. gp160 in conjunction with CD4 and LCK positively regulate PI3K [1, 16, 17]. Nef in conjunctio
- VAV3: level 1 if S_7 = 1 or S_86 = 1 or S_54 = 1 and S_21 = 1; otherwise 0
   inputs: SH3BP2 (activates), ITK (activates), nef (activates), LAT (activates)
   SH3BP2 activates VAV3 [1, 2]. ITK in conjunction with LAT positively regulate VAV3 [1, 3]. Nef activates VAV3 [1, 4].
- Rik: level 1 if S_38 = 1 and S_11 = 1; otherwise 0
   inputs: CD28 (activates), LCK (activates)
   CD28 in conjunction with LCK positively regulate Rik [1, 2, 3, 4].
- AC: level 1 if S_5 = 1; otherwise 0
   inputs: Gai (inhibits), gp41 (activates)
   Gai inhibits AC [1, 2, 3, 4]. gp41 activates AC [1, 5, 6].
- CDC42: level 1 if S_22 = 1 or S_50 = 1; otherwise 0
   inputs: VAV1 (activates), RAP (activates)
   VAV1 activates CDC42 [1, 2, 3]. RAP activates CDC42 [1, 4].
- PTPN6_SHP1: level 1 if S_11 = 1 or S_60 = 1 or S_9 = 1; otherwise 0
   inputs: CTLA4 (activates), PDCD1_PD1 (activates), MAPK1_3_Erk (inhibits), LCK (activates)
   PDCD1_PD1 positively regulates PTPN6_SHP1 [1, 4, 5, 6]. CTLA4 positively regulates PTPN6_SHP1 [1, 7]. LCK positively regulates PTPN6_SHP1, while MAPK1_3_Erk negatively regulates PTPN6_SHP1 [1, 2, 3].
- MAPK14_p38: level 1 if S_3 = 1 or S_26 = 1; otherwise 0
   inputs: ZAP70 (activates), GADD45 (inhibits), DLGH1 (activates)
   Gadd45 inhibits the zap70 mediated activation of p38 [1, 2]. DLGH1 activates MAPK14_p38 [1, 3].
- DOCK2_CRK_ELMO1: level 1 if S_63 = 1 or S_7 = 1; otherwise 0
   inputs: Src (activates), nef (activates)
   Src positively regulates DOCK2_CRK_ELMO1 [1, 2]. nef positively regulates DOCK2_CRK_ELMO1 [1, 3].
- RPS6KA1_RSK: level 1 if S_91 = 1; otherwise 0
   inputs: MAPK1_3_Erk (activates)
   MAPK1_3_Erk positively regulates RPS6KA1_RSK [1, 2].
- rev: level 1 if S_91 = 1; otherwise 0
   inputs: MAPK1_3_Erk (activates), IKB (inhibits)
   MAPK1_3_Erk positively regulates rev [1, 4]. IKB negatively regulates rev [1, 2, 3].
- gp160: level 1 if not (S_26 = 1); otherwise 0
   inputs: DLGH1 (inhibits)
   DLGH1 inhibits gp160 [1, 2].
- PXN: level 1 if S_74 = 1 and S_131 = 1 or S_131 = 1 or S_63 = 1; otherwise 0
   inputs: Src (activates), MAPK8_JNK (activates), MAPK14_p38 (activates)
   MAPK14_p38 in conjunction with MAPK8_JNK positively regulate PXN [1, 2]. MAPK8_JNK independently positively regulates PXN [1, 3]. Src positively regulates PXN [1, 4].
- SIT1: level 1 if S_124 = 1 or S_11 = 1; otherwise 0
   inputs: FYN (activates), LCK (activates)
   FYN positively regulates SIT1 [1, 2]. LCK positively regulates SIT1 [1, 2].
- NCK: level 1 if S_55 = 1; otherwise 0
   inputs: TCR (activates)
   TCR activates NCK [1, 2, 3, 4].
- NFKB: level 1 if S_94 = 1 and S_53 = 1 or S_13 = 1 and S_53 = 1; otherwise 0
   inputs: Ikkb_Ikky_Ikka (activates), vpu (inhibits), vpr (inhibits), protease (activates), IKBNFKB (activates)
   IKBNFKB in conjunction with Ikkb_Ikky_Ikka positively regulate NFKB [1, 2, 3]. Protease and IKBNFKB positively regulate NFKB [1, 9]. Vpr inhibits NFKB [1, 4, 5]. Vpu inhibits NFKB [1, 6, 7, 8].
- WASP: level 1 if S_72 = 1 and S_82 = 1 and S_36 = 1; otherwise 0
   inputs: CDC42 (activates), NCK (activates), nef (inhibits), LCP2_SLP76 (activates)
   CDC42 in conjunction with LCP2_SLP76 and NCK positively regulate WASP [1, 2]. Nef inhibits WASP [1, 3].
- SH3BP2: level 1 if S_3 = 1 and S_21 = 1; otherwise 0
   inputs: ZAP70 (activates), LAT (activates)
   LAT in conjunction with ZAP70 positively regulate SH3BP2 [1, 2].
- GRB2: level 1 if S_38 = 1 or S_51 = 1 or S_21 = 1; otherwise 0
   inputs: tat (inhibits), CD28 (activates), SHC (activates), LAT (activates)
   LAT activates GRB2 [1, 2]. CD28 activates GRB2 [1, 3]. SHC activates GRB2 [1, 4, 5]. Tat inhibits GRB2 [1, 6].
- PTK2B_Pyk2: level 1 if S_124 = 1 or S_63 = 1; otherwise 0
   inputs: Src (activates), FYN (activates)
   PTK2B_Pyk2 is positively, independently regulated by both FYN and Src [1, 2, 3, 4, 5].
- CREB: level 1 if S_76 = 1; otherwise 0
   inputs: RPS6KA1_RSK (activates)
   RPS6KA1_RSK positively regulate CREB [1, 2].
- MAPK1_3_Erk: level 1 if S_35 = 1 or S_39 = 1; otherwise 0
   inputs: MAP2K1_2_MEK1_2 (activates), PRKCZ (activates)
   MAP2K1_2_MEK1_2 activates MAPK1_3_Erk [1, 2, 3]. PRKCZ activates MAPK1_3_Erk [1,4, 5, 6].
- PTEN: level 1 if S_128 = 1 or S_30 = 1 or S_103 = 1; otherwise 0
   inputs: tat (activates), CBLB (activates), RHOA (activates)
   RHOA activates PTEN [1, 2, 3, 4, 5]. CBLB activates PTEN [1, 6]. Tat activates PTEN [1, 7, 8].
- PRKCZPar3Tiam1: level 1 if S_72 = 1; otherwise 0
   inputs: CDC42 (activates)
   CDC42 positively regulates pRKCZPar3Tiam1 [1, 2]
- Ikkb_Ikky_Ikka: level 1 if S_104 = 1 and S_20 = 1 or S_57 = 1 or S_7 = 1; otherwise 0
   inputs: CARMA1BCL10MALT1 (activates), MAP3K7_TAK1 (activates), nef (activates), MAP3K14_NIK (activates)
   CARMA1BCL10MALT1 in conjunction with MAP3K7_TAK1 activates Ikkb_Ikky_Ikka [1, 2, 3]. MAP3K14_NIK positively regulatese Ikkb_Ikky_Ikka [1, 4, 5]. Nef activates Ikkb_Ikky_Ikka [1, 6].
- CSK: level 1 if S_129 = 1; otherwise 0
   inputs: PAG (activates)
   PAG activates CSK [1, 2].
- Gai: level 1 if S_119 = 1; otherwise 0
   inputs: GaiGby (activates)
   GaiGby positively regulates Gai [1, 2, 3].
- PKA: level 1 if S_122 = 1; otherwise 0
   inputs: cAMP (activates)
   CAMP positively regulates PKA [1, 2, 3, 4].
- GRK: level 1 if S_84 = 1; otherwise 0
   inputs: Cam (inhibits), GRKL (activates)
   GRKL activates GRK [1, 2, 3]. Cam inhibits GRK [1, 2, 3].
- B_arrestin: level 1 if S_13 = 1; otherwise 0
   inputs: protease (activates)
   Protease positively regulates B_arrestin [1, 2].
- CDKN1A_p21: level 1 if S_30 = 1 or S_17 = 1 or S_127 = 1; otherwise 0
   inputs: gp120 (activates), tat (activates), AKT (inhibits), vpr (activates)
   Tat positively regulates CDKN1A_p21 [1, 5]. Vpr positively regulates CDKN1A_p21 [1, 6]. AKT inhibits CDKN1A_p21 [1, 2, 3]. Gp120 inhibits CDKN1A_p21 [1, 4].
- Sre: level 1 if S_106 = 1 or S_72 = 1; otherwise 0
   inputs: CDC42 (activates), RAC (activates)
   RAC activates Sre [1, 2, 3]. CDC42 activates Sre [1, 2].
- CBLB: level 1 if S_3 = 1 or S_7 = 1 and S_11 = 1 or S_9 = 1; otherwise 0
   inputs: CTLA4 (activates), ZAP70 (activates), CD28 (inhibits), LCK (activates), nef (activates)
   CTLA positvely regulates CBLB [1, 2]. ZAP70 positively regulates CBLB [1, 4, 5]. Nef in conjunction with LCK positively regulate CBLB [1, 6]. CD28 negatively regulates CBLB [1, 3].
- CARMA1BCL10MALT1: level 1 if S_117 = 1; otherwise 0
   inputs: PKCth (activates)
   PKCth positively regulates CARMA1BCL10MALT1 [1, 2, 3, 4].
- CD4: level 1 if S_113 = 1 or S_79 = 1; otherwise 0
   inputs: gp120 (inhibits), vpu (inhibits), vif (activates), vpr (inhibits), nef (inhibits), gp160 (dual effect)
   Gp160 positively regulates CD4 [1, 3]. Vif positively regulates CD4 [1, 12]. Gp160 inhibits CD4 [1, 2]. Gp120 inhibits CD4 [1, 4, 5, 6]. Nef inhibits CD4 [1, 7]. Vpr inhibits CD4 [1, 8]. Vpu inhibits CD4 [1, 9, 10, 11].
- RAC: level 1 if S_75 = 1 or S_50 = 1 or S_93 = 1 or S_125 = 1; otherwise 0
   inputs: VAV1 (activates), P_REX1 (activates), DOCK2_CRK_ELMO1 (activates), PRKCZPar3Tiam1 (activates)
   VAV1 activates RAC [1, 2, 3]. PRKCZPar3Tiam1 activates RAC [1, 4, 5]. DOCK2_CRK_ELMO1 activates RAC [1, 6, 7]. P_REX1 activates RAC [1, 8, 9].
- JAK3: level 1 if S_4 = 1; otherwise 0
   inputs: CCR5_CXCR4 (activates)
   CCR5_CXCR4 positively regulates JAK3 [1, 2, 3, 4].
- PAK: level 1 if S_106 = 1 and S_72 = 1 or S_7 = 1 or S_82 = 1; otherwise 0
   inputs: CDC42 (activates), NCK (activates), RAC (activates), nef (activates)
   NCK activates PAK [1, 2]. CDC42 in conjuction with RAC positively regulate PAK [1, 3]. Nef activates PAK [1, 4, 5].
- rt: level 1 if S_123 = 1 or S_58 = 1 or S_35 = 1 or S_91 = 1 or S_117 = 1 or S_39 = 1; otherwise 0
   inputs: NFAT (activates), MAP2K1_2_MEK1_2 (activates), MAPK1_3_Erk (activates), PKCB_D (activates), PRKCZ (activates), PKCth (activates)
   MAPK1_3_Erk activates rt [1, 2]. MAP2K1_2_MEK1_2 activates rt [1, 2]. NFAT_Erk activates rt [1, 3]. PRKCZ activates rt [1, 4].  PKCB_D activates rt [1, 4]. PKCth activates rt [1, 4, 5].
- IKB: level 1 if S_94 = 1 and S_53 = 1 or S_87 = 1; otherwise 0
   inputs: Ikkb_Ikky_Ikka (activates), vpu (activates), IKBNFKB (activates)
   IKBNFKB in conjunction with Ikkb_Ikky_Ikka positively regulate IKB [1, 2]. vpu inhibits IKB [1, 3, 4, 5].
- MAP4K1_Hpk1: level 1 if S_21 = 1 or S_2 = 1 and S_114 = 1 or S_89 = 1 and S_80 = 1 and S_19 = 1 and S_2 = 1 and S_114 = 1 or S_66 = 1; otherwise 0
   inputs: PXN (activates), GRAP2_GADS (activates), BCAR1 (activates), CRK (activates), CRKL (activates), PTK2B_Pyk2 (activates), LAT (activates)
   LAT positively regulates MAP4K1_Hpk1 [1, 2]. CRK in conjunction with CRKL positively regulate MAP4K1_Hpk1 [1, 3, 4, 5]. BCAR1 in conjunction with CRK, CRKL, PXN, and PTK2B_Pyk2 positively regulate MAP4K1_Hpk1 [1, 6, 7, 8]. GRAP2_GADS positively regulates MAP4K1_Hpk1 [1, 9].
- vif: level 1 if S_91 = 1; otherwise 0
   inputs: MAPK1_3_Erk (activates), PKA (inhibits)
   MAPK1_3_Erk positively regulates vif [1, 2]. PKA negatively regulates vif [1, 3].
- FOXO3: level 1 if not (S_28 = 1); otherwise 0
   inputs: AKT (inhibits)
   AKT inhibits fkhr [1, 2].
- CBL: level 1 if S_92 = 1 or S_3 = 1; otherwise 0
   inputs: ZAP70 (activates), PTEN (activates)
   ZAP70 positively regulates CBL [1, 2, 3, 4]. PTEN positively regulates CBL [1, 5].
- PKCth: level 1 if S_1 = 1 and S_10 = 1 and (S_50 = 1 or S_69 = 1) or S_28 = 1 or S_79 = 1; otherwise 0
   inputs: VAV1 (activates), DAG (activates), PDPK1 (activates), gp41 (inhibits), VAV3 (activates), AKT (activates), nef (inhibits), gp160 (activates)
   DAG and PDPK1 work in conjunction with either VAV1 or VAV3 to positively regulate PKCth [1, 2, 3]. AKT positively regulates PKCth [1, 4]. Gp160 positively regulates PKCth [1, 5]. Gp41 inhibits PKCth [1, 6]. Nef inhibits PKCth [1, 7, 8].
- DGK: level 1 if S_55 = 1; otherwise 0
   inputs: TCR (activates)
   TCR activates DGK [1, 2].
- GaiGby: level 1 if S_4 = 1 and S_99 = 1 and not (S_100 = 1); otherwise 0
   inputs: GRK (activates), B_arrestin (inhibits), CCR5_CXCR4 (activates)
   CCR5_CXCR4 in conjuction with GRK positively regulate GaiGby, while B_arrestin inhibits GaiGby [1, 2, 3, 4, 5, 6, 7].
- CTNNB1_bcat: level 1 if not (S_45 = 1 or S_87 = 1); otherwise 0
   inputs: GSK3 (inhibits), vpu (inhibits)
   Gs3k inhibits CTNNB1_bcat [1, 2]. vpu inhibits CTNNB1_bcat [1, 3].
- cAMP: level 1 if S_71 = 1 or S_8 = 1; otherwise 0
   inputs: AC (activates), matrix (activates)
   AC activates cAMP [1, 2, 3, 4]. Matrix activates cAMP [1, 5].
- NFAT: level 1 if S_80 = 1 or S_134 = 1; otherwise 0
   inputs: CaN (activates), GSK3 (inhibits), PXN (activates)
   CaN positively regulates NFAT [1, 2, 3]. PXN positively regulates NFAT [1, 4]. GSK inhibits NFAT [1, 5].
- FYN: level 1 if S_29 = 1 and S_11 = 1 or S_55 = 1 and S_11 = 1 or S_127 = 1; otherwise 0
   inputs: CD45 (activates), gp120 (activates), CBL (inhibits), PTPN11_SHP2 (inhibits), SIT1 (inhibits), gp41 (inhibits), TCR (activates), LCK (activates), nef (inhibits)
   LCK in conjunction with CD45 positively regulates FYN [1, 2]. LCK in conjunction with TCR activates FYN [1, 3, 4]. gp120 positively regulates FYN [1, 8, 9, 10]. SIT1 in conjunction with PTPN11_SHP2 negatively regulate FYN [1, 5, 6]. CBL negatively regulates FYN [1, 7]. Gp41 negatively regulates FYN [1, 9]. Nef inhibits FYN [1, 11, 12, 13].
- P_REX1: level 1 if S_24 = 1 and S_47 = 1; otherwise 0
   inputs: PIP3 (activates), PKA (inhibits), Gby (activates)
   PIP3 in conjunction with Gby positively regulate P_REX1 [1, 2]. PKA inhibits P_REX1 [1, 2].
- capsid: level 1 if S_98 = 1 or S_61 = 1; otherwise 0
   inputs: PKA (activates), STAT (activates)
   STAT positively regulates capsid [1, 2]. PKA positively regulates capsid [1, 3].
- gp120: level 1 if S_29 = 1 or S_74 = 1 or S_54 = 1; otherwise 0
   inputs: CD45 (activates), ITK (activates), MAPK14_p38 (activates)
   CD45 positively regulates gp120 [1, 2, 3]. MAPK14_p38 positively regulates gp120 [1, 4, 5]. ITK positively regulates gp120 [1, 6].
- RHOA: level 1 if S_50 = 1; otherwise 0
   inputs: VAV1 (activates)
   VAV1 positively regulates RHOA [1, 2, 3].
- PAG: level 1 if S_124 = 1 or S_55 = 1; otherwise 0
   inputs: FYN (activates), TCR (activates)
   TCR positively regulates PAG [1, 2]. Fyn positively regulates PAG [1, 3, 4].
- NOX4: level 1 if S_42 = 1; otherwise 0
   inputs: NCF1 (activates)
   NCF1 positively regulates NOX4 [1, 2, 3, 4].
- MAPK8_JNK: level 1 if S_23 = 1 or S_43 = 1 or S_48 = 1; otherwise 0
   inputs: MAP2K4_Mkk4 (activates), MAP2K7_MKK7 (activates), MAP3K1_Mekk1 (activates)
   MAP2K4_Mkk4 activates MAPK8_JNK [1, 2, 3]. MAP3K1_Mekk1 activates MAPK8_JNK [1, 2]. MAP2K7_Mkk7 activates MAPK8_JNK [1, 4].
- BCL2L1: level 1 if not (S_135 = 1); otherwise 0
   inputs: BAD (inhibits)
   BAD inhibits BCL2L1 [1, 2, 3]
- PLCB: level 1 if S_30 = 1 or S_47 = 1; otherwise 0
   inputs: tat (activates), Gby (activates), gp160 (inhibits)
   Gby positively regulates PLCB [1, 2]. Tat positively regulates PLCB [1, 4, 5]. Gp160 inhibits PLCB [1, 3].
- CaN: level 1 if S_64 = 1; otherwise 0
   inputs: Cam (activates)
   Cam positively regulates CaN [1, 2].
- BAD: level 1 if S_7 = 1 and S_68 = 1 and S_108 = 1 and not (S_28 = 1 or S_108 = 1); otherwise 0
   inputs: PI3K (activates), PAK (dual effect), AKT (inhibits), nef (activates)
   AKT inhibits bad [1, 2]. PAK inhibits BAD [1, 3]. Nef and PAK and PI3K positively regulate, while AKT negatively regulates BAD [1, 4].
- FOS: level 1 if S_91 = 1; otherwise 0
   inputs: MAPK1_3_Erk (activates)
   MAPK1_3_Erk positively regulates FOS [1, 2, 3].
- PIP2: level 1 if S_24 = 1 and S_92 = 1; otherwise 0
   inputs: PIP3 (activates), PTEN (activates)
   PIP3 in conjunction with PTEN positively regulate PIP2 [1, 2, 3, 4].

This is HIV-1 interactions with T Cell Signalling Pathway (SBML model, repository soli/trap-spaces-as-siphons).

Publication: PMID 25431332

Motivation: Human immunodeficiency virus type 1 (HIV-1) hijacks host cellular processes to replicate within its host. Through interactions with host proteins, it perturbs and interrupts signaling pathways that alter key cellular functions. Although networks of viral–host interactions have been relatively well characterized, the dynamics of the perturbation process is poorly understood. Dynamic models of infection have the potential to provide insights into the HIV-1 host interaction. Results: We employed a logical signal flow network to model the dynamic interactions between HIV-1 proteins and key human signal transduction pathways necessary for activation of CD4+ T lymphocytes. We integrated viral–host interaction and host signal transduction data into a dynamic logical model comprised of 137 nodes (16 HIV-1 and 121 human proteins) and 336 interactions collected from the HIV-1 Human Interaction Database. The model reproduced expected patterns of T-cell activation, co-stimulation and co-inhibition. After simulations, we identified 26 host cell factors, including MAPK1&3, Ikkb-Ikky-Ikka and PKA, which contribute to the net activation or inhibition of viral proteins. Through in silico knockouts, the model identified a further nine host cell factors, including members of the PI3K signalling pathway that are essential to viral replication. Simulation results intersected with the findings of three siRNA gene knockout studies and identified potential drug targets. Our results demonstrate how viral infection causes the cell to lose control of its signalling system. Logical Boolean modelling therefore provides a useful approach for analysing the dynamics of host–viral interactions with potential applications for drug discovery. (part 4 of 4)